nitrogen remobilization from senescing leaves

Source: MetaCyc pathway diagram

Identifier: PWY-6549

Processes:
1. pyruvate + phosphate + ATP => AMP + H+ + diphosphate + phosphoenolpyruvate
   catalysed by: Pdk1 [chloroplast]; pyruvate phosphate dikinase
2. phosphoenolpyruvate + hydrogencarbonate => phosphate + oxaloacetate
   catalysed by: Pep1 (needs or is activated by β-D-glucose 6-phosphate [cytoplasm], gly [cytoplasm], Mg2+ [cytoplasm]) (inhibited by (S)-malate [cytoplasm], asp [cytoplasm]); PpcA (needs or is activated by Mg2+) (inhibited by ATP, GTP, potassium chloride, ADP, asp, sodium chloride); phosphoenolpyruvate carboxylase (needs or is activated by phosphate); PpcA; Ppc (needs or is activated by acetyl-CoA, GTP, CDP, Mg2+, β-D-fructose 1,6-bisphosphate, CMP, dioxane, an alcohol) (inhibited by asp, (S)-malate, phospholactate, (RS)-phosphomalate); phosphoenolpyruvate carboxylase
3. oxaloacetate + H2O + acetyl-CoA => coenzyme A + citrate + H+
   catalysed by: citrate synthase; citrate synthase (mitochondrial) [mitochondrion]; GltA; AarA; CitZ; YPR001W; PrpC; GltA (needs or is activated by acetyl-CoA, K+) (inhibited by propanoyl-CoA, 2-oxoglutarate, ATP, NADH, NAD+, carboxymethyl-CoA, oxaloacetate)
4. citrate <=> cis-aconitate + H2O
   catalysed by: Acn; mitochondrial aconitate hydratase [mitochondrial matrix]; AcnA; AcnB; aconitase; IRP1; YLR304C
5. H2O + cis-aconitate <=> D-threo-isocitrate
   catalysed by: IRP1; mitochondrial aconitate hydratase [mitochondrial matrix]; aconitase; YLR304C; Acn; AcnB; AcnA
6. D-threo-isocitrate + NAD+ => NADH + CO2 + 2-oxoglutarate
   catalysed by: isocitrate dehydrogenase [NAD] (isocitrate dehydrogenase [NAD] α subunit, isocitrate dehydrogenase [NAD] β subunit); isocitrate dehydrogenase (NAD) (Isocitrate dehydrogenase [NAD] subunit alpha, mitochondrial, Isocitrate dehydrogenase [NAD] subunit beta, mitochondrial, Isocitrate dehydrogenase [NAD] subunit gamma, mitochondrial); NAD+-dependent isocitrate dehydrogenase (NAD+-dependent isocitrate dehydrogenase catalytic subunit, NAD+-dependent isocitrate dehydrogenase regulatory subunit)
7. NADP+ + D-threo-isocitrate <=> CO2 + NADPH + 2-oxoglutarate
   catalysed by: Icd; mitochondrial NADP(+)-dependent isocitrate dehydrogenase; Icd (needs or is activated by Mn2+) (inhibited by 3-oxalomalate, phenylglyoxal, phosphoenolpyruvate, glyoxylate, oxaloacetate); Idh (needs or is activated by NADPH) (inhibited by oxaloacetate); NADP-dependent isocitrate dehydrogenase (inhibited by 2-oxoglutarate); IDP; Rv3339c; NADP+-dependent isocitrate dehydrogenase
8. gln + 2-oxoglutarate + 2 a reduced ferredoxin [iron-sulfur] cluster + 2 H+ => 2 an oxidized ferredoxin [iron-sulfur] cluster + 2 glu
   catalysed by: GlsF; glutamate synthase (ferredoxin-dependent); glutamate synthase (ferredoxin-dependent) [chloroplast]
9. gln + ADP + H+ + phosphate => glu + ATP + ammonium
   catalysed by: GlnA; glutamine synthetase; glutamine synthetase, type IV; GlnA (needs or is activated by Mn2+) (inhibited by L-phosphinothricin, his, ser, D,L- γ-hydroxyphosphinothricin, gly, γ-methylphosphinothricin, D,L-α-methylphosphinothricin, D,L-cyclohexanephosphinothricin, CTP, L-methionine-D,L-sulphoximine, ala, 2-amino-3-(phosphomethylphosphinyl)propanoate, AMP, carbamoyl phosphate, trp, D-glucosamine 6-phosphate); GS1; GlnT; GluN; GlnN; glutamine synthetase, type II (tetramer); glutamine synthetase, type II; glutamine synthetase, type II (octamer)
